Organism: Enterobacter sp. (strain 638)

Sub-pathway: precorrin-2 from uroporphyrinogen III
Step 1 of 1: Siroheme synthase, gene cysG (Ent638_3796), UniProt A4WFH1, EC 2.1.1.107, 1.3.1.76, 4.99.1.4
  uroporphyrinogen III + 2 S-adenosyl-L-methionine = precorrin-2 + 2 S-adenosyl-L-homocysteine + H(+) [RHEA:32459]
  precorrin-2 + NAD(+) = sirohydrochlorin + NADH + 2 H(+) [RHEA:15613]
  siroheme + 2 H(+) = sirohydrochlorin + Fe(2+) [RHEA:24360]
  Function: Multifunctional enzyme that catalyzes the SAM-dependent methylations of uroporphyrinogen III at position C-2 and C-7 to form precorrin-2 via precorrin-1. Then it catalyzes the NAD-dependent ring dehydrogenation of precorrin-2 to yield sirohydrochlorin. Finally, it catalyzes the ferrochelation of sirohydrochlorin to yield siroheme.
  Evidence for the pathway: by sequence model

Sub-pathway: sirohydrochlorin from precorrin-2
Step 1 of 1: Siroheme synthase, gene cysG (Ent638_3796), UniProt A4WFH1, EC 2.1.1.107, 1.3.1.76, 4.99.1.4
  uroporphyrinogen III + 2 S-adenosyl-L-methionine = precorrin-2 + 2 S-adenosyl-L-homocysteine + H(+) [RHEA:32459]
  precorrin-2 + NAD(+) = sirohydrochlorin + NADH + 2 H(+) [RHEA:15613]
  siroheme + 2 H(+) = sirohydrochlorin + Fe(2+) [RHEA:24360]
  Evidence for the pathway: by sequence model

Pathway: adenosylcobalamin biosynthesis (cofactor biosynthesis) in Enterobacter sp. (strain 638).
